Pathway: urea degradation
Organism: Albidiferax ferrireducens (strain ATCC BAA-621 / DSM 15236 / T118) (Rhodoferax ferrireducens)

Class: Nitrogen metabolism

Sub-pathway: CO(2) and NH(3) from urea (urease route)
Step 1 of 1: Urease subunit gamma, gene ureA (Rfer_3399), UniProt Q21SZ5, EC 3.5.1.5
  urea + 2 H2O + H(+) = hydrogencarbonate + 2 NH4(+) [RHEA:20557]
  Location: Cytoplasm
  Evidence for the pathway: by sequence model
Step 1 of 1: Urease subunit beta, gene ureB (Rfer_3400), UniProt Q21SZ4, EC 3.5.1.5
  urea + 2 H2O + H(+) = hydrogencarbonate + 2 NH4(+) [RHEA:20557]
  Location: Cytoplasm
  Evidence for the pathway: by sequence model
Step 1 of 1: Urease subunit alpha, gene ureC (Rfer_3402), UniProt Q21SZ2, EC 3.5.1.5
  urea + 2 H2O + H(+) = hydrogencarbonate + 2 NH4(+) [RHEA:20557]
  Cofactors: Ni cation
  Location: Cytoplasm
  Evidence for the pathway: by sequence model
